Organism: Homo sapiens
Source: Surfaceome, functional category of intercellular communication
Parent category: transporter

Members (18):
GRIA1, GRIA2, GRIA3, GRIA4, GRID1, GRID2, GRIK1, GRIK2, GRIK3, GRIK4, GRIK5, GRIN1, GRIN2A, GRIN2B, GRIN2C, GRIN2D, GRIN3A, GRIN3B

Category: glutamate